Reaction: dodecanedioate [side 1] = dodecanedioate [side 2]
Mass and charge balanced. Transport between compartments.
Compounds:
- dodecanedioate (MNXM51465; chebi:76273), C12H20O4, charge -2, SMILES O=C([O-])CCCCCCCCCCC(=O)[O-]

The same reaction in each source database:
- BiGG: Dodecanedioic Acid [cytosol] = Dodecanedioic Acid [peroxisome]
- BiGG: Dodecanedioic Acid [extracellular] = Dodecanedioic Acid [cytosol]
- BiGG: Dodecanedioic Acid [model boundary] = Dodecanedioic Acid [extracellular]
- VMH: Dodecanedioic acid [peroxisome] => Dodecanedioic acid [cytosol]
- VMH: Dodecanedioic acid [cytosol] => Dodecanedioic acid [extracellular]

Names: Transport of Dodecanedioic Acid by Diffusion; Exchange of Dodecanedioic Acid

Source identifiers: BiGG C12DCTD, BiGG DODECANACtd, BiGG EX_dodecanac_e, VMH C12DCTD, VMH DODECANACtd
MetaNetX MNXR154976
